Pathway figure: CO2-dependent metabolic modulation in red blood cells stored under anaerobic conditions
Paper: CO2-dependent metabolic modulation in red blood cells stored under anaerobic conditions. Larry J. Dumont, et al. Transfusion. ;56(2):392-403. PMC4752401, F4

Caption: The central panel shows a schematic representation of the oxygen-dependent metabolic modulation mechanism. Deoxyhemoglobin under anaerobic conditions would bind to the N-terminal cytosolic domain of band 3. This would in turn results in the release of glycolytic enzymes from cdB3, increased levels of glycolysis, and deactivation of the pentose phosphate pathway (PPP OFF).Select metabolomics data for the three arms are shown in the side panels. These results are consistent with the model suggesting the total anaerobiosis promotes faster glucose consumption and accumulation of glycolytic intermediates, DPG, and end products than routine storage under normoxia (control). On the other hand, anaerobic storage with 5% CO2 supplementation (AN[CO2]) promotes ATP preservation at the expense of DPG. Solid line=AN, Dotted line=AN[CO2], Dashed line=Control
